L-histidine biosynthesis in Pseudomonas fluorescens (strain SBW25)

Class: Amino-acid biosynthesis

Sub-pathway: L-histidine from 5-phospho-alpha-D-ribose 1-diphosphate
Step 1 of 9: ATP phosphoribosyltransferase, gene hisG (PFLU_0895), UniProt C3K8X5, EC 2.4.2.17
  1-(5-phospho-beta-D-ribosyl)-ATP + diphosphate = 5-phospho-alpha-D-ribose 1-diphosphate + ATP [RHEA:18473]
  Location: Cytoplasm
  Function: Catalyzes the condensation of ATP and 5-phosphoribose 1-diphosphate to form N'-(5'-phosphoribosyl)-ATP (PR-ATP). Has a crucial role in the pathway because the rate of histidine biosynthesis seems to be controlled primarily by regulation of HisG enzymatic activity.
  Evidence for the pathway: by sequence model
Step 1 of 9: ATP phosphoribosyltransferase regulatory subunit, gene hisZ (PFLU_0524), UniProt C3KDW7
  Location: Cytoplasm
  Function: Required for the first step of histidine biosynthesis. May allow the feedback regulation of ATP phosphoribosyltransferase activity by histidine.
  Evidence for the pathway: by sequence model
Step 2 of 9: Phosphoribosyl-ATP pyrophosphatase, gene hisE (PFLU_0385), UniProt C3K8U0, EC 3.6.1.31
  1-(5-phospho-beta-D-ribosyl)-ATP + H2O = 1-(5-phospho-beta-D-ribosyl)-5'-AMP + diphosphate + H(+) [RHEA:22828]
  Location: Cytoplasm
  Evidence for the pathway: by sequence model
Step 4 of 9: 1-(5-phosphoribosyl)-5-[(5-phosphoribosylamino)methylideneamino] imidazole-4-carboxamide isomerase, gene hisA (PFLU_0330), UniProt C3K6V2, EC 5.3.1.16
  1-(5-phospho-beta-D-ribosyl)-5-[(5-phospho-beta-D-ribosylamino)methylideneamino]imidazole-4-carboxamide = 5-[(5-phospho-1-deoxy-D-ribulos-1-ylimino)methylamino]-1-(5-phospho-beta-D-ribosyl)imidazole-4-carboxamide [RHEA:15469]
  Location: Cytoplasm
  Evidence for the pathway: by sequence model
Step 5 of 9: Imidazole glycerol phosphate synthase subunit HisF, gene hisF (PFLU_0331), UniProt C3K6V3, EC 4.3.2.10
  5-[(5-phospho-1-deoxy-D-ribulos-1-ylimino)methylamino]-1-(5-phospho-beta-D-ribosyl)imidazole-4-carboxamide + L-glutamine = D-erythro-1-(imidazol-4-yl)glycerol 3-phosphate + 5-amino-1-(5-phospho-beta-D-ribosyl)imidazole-4-carboxamide + L-glutamate + H(+) [RHEA:24793]
  Location: Cytoplasm
  Evidence for the pathway: by sequence model
Step 6 of 9: Imidazoleglycerol-phosphate dehydratase, gene hisB (PFLU_0327), UniProt C3K6U9, EC 4.2.1.19
  D-erythro-1-(imidazol-4-yl)glycerol 3-phosphate = 3-(imidazol-4-yl)-2-oxopropyl phosphate + H2O [RHEA:11040]
  Location: Cytoplasm
  Evidence for the pathway: by sequence model
